Conserved and novel homologues of bilaterian genes involved in axis patterning and regulated by the Wnt/Beta-catenin signalling pathway in Hydra
Molecular signature of an ancient organizer regulated by Wnt/β-catenin signalling during primary body axis patterning in Hydra. Puli Chandramouli Reddy, et al. Commun Biol. 2019;2:434. PMC6879750, F5

Conserved and novel homologues of bilaterian genes involved in axis patterning and regulated by the Wnt/β-catenin signalling pathway in Hydra. a Stacked bar plot depicts shared homologues of planaria and Xenopus that are differentially regulated by the Wnt/β-catenin signalling pathway in Hydra. b Predicted gene regulatory network of dorsoventral patterning genes based on differentially expressed gene under wnt activation condition. Genes highlighted in red colour are upregulated and genes highlighted in blue are downregulated; dotted line, β-catenin-dependent or -independent regulation. c Transcription factor targets of Wnt/β-catenin signalling identified in Hydra. TFs highlighted in red are also observed as part of the Spemann’s organizer signature.

Candidate Homo sapiens genes, from OCR of the figure and alias matching: GSK3B, DLX1, ARX, TLX1, NKX2-1, OTP, ERG, LEF1, SOX30, GATA3, VSX2, LMX1B, DMRT3, IRX6, FOXB1, RUNX2, CTNNB1
